5,21 - 12,17-dimetheneo-18H-dibenzo(i,o)pyrrolo(3,4-1)(1,8)diazacyclohexandecine-18,10(19H)dione,8((dimethylamino)methyl)-6,7,8,9,10,11-hexahydro,monomethanesulfonate
Homo sapiens, Comparative Toxicogenomics Database, MeSH C434605

Interactions in context:
- 5,21 - 12,17-dimetheneo-18H-dibenzo(i,o)pyrrolo(3,4-1)(1,8)diazacyclohexandecine-18,10(19H)dione,8((dimethylamino)methyl)-6,7,8,9,10,11-hexahydro,monomethanesulfonate inhibits the reaction [Glucose results in increased expression of ICAM1 mRNA] (PMID 16285992)
- 5,21 - 12,17-dimetheneo-18H-dibenzo(i,o)pyrrolo(3,4-1)(1,8)diazacyclohexandecine-18,10(19H)dione,8((dimethylamino)methyl)-6,7,8,9,10,11-hexahydro,monomethanesulfonate inhibits the reaction [Glucose results in increased expression of ICAM1 protein] (PMID 16285992)
- 5,21 - 12,17-dimetheneo-18H-dibenzo(i,o)pyrrolo(3,4-1)(1,8)diazacyclohexandecine-18,10(19H)dione,8((dimethylamino)methyl)-6,7,8,9,10,11-hexahydro,monomethanesulfonate inhibits the reaction [Glucose results in increased expression of PRKCB protein] (PMID 16285992)
- 5,21 - 12,17-dimetheneo-18H-dibenzo(i,o)pyrrolo(3,4-1)(1,8)diazacyclohexandecine-18,10(19H)dione,8((dimethylamino)methyl)-6,7,8,9,10,11-hexahydro,monomethanesulfonate inhibits the reaction [Glucose results in increased expression of PRKCB protein alternative form] (PMID 16285992)
- 5,21 - 12,17-dimetheneo-18H-dibenzo(i,o)pyrrolo(3,4-1)(1,8)diazacyclohexandecine-18,10(19H)dione,8((dimethylamino)methyl)-6,7,8,9,10,11-hexahydro,monomethanesulfonate inhibits the reaction [Glucose results in increased expression of PRKCD protein] (PMID 16285992)
- 5,21 - 12,17-dimetheneo-18H-dibenzo(i,o)pyrrolo(3,4-1)(1,8)diazacyclohexandecine-18,10(19H)dione,8((dimethylamino)methyl)-6,7,8,9,10,11-hexahydro,monomethanesulfonate inhibits the reaction [Glucose results in increased expression of SELE mRNA] (PMID 16285992)
- 5,21 - 12,17-dimetheneo-18H-dibenzo(i,o)pyrrolo(3,4-1)(1,8)diazacyclohexandecine-18,10(19H)dione,8((dimethylamino)methyl)-6,7,8,9,10,11-hexahydro,monomethanesulfonate inhibits the reaction [Glucose results in increased expression of SELE protein] (PMID 16285992)
- 5,21 - 12,17-dimetheneo-18H-dibenzo(i,o)pyrrolo(3,4-1)(1,8)diazacyclohexandecine-18,10(19H)dione,8((dimethylamino)methyl)-6,7,8,9,10,11-hexahydro,monomethanesulfonate inhibits the reaction [Glucose results in increased expression of VCAM1 mRNA] (PMID 16285992)
- 5,21 - 12,17-dimetheneo-18H-dibenzo(i,o)pyrrolo(3,4-1)(1,8)diazacyclohexandecine-18,10(19H)dione,8((dimethylamino)methyl)-6,7,8,9,10,11-hexahydro,monomethanesulfonate inhibits the reaction [Glucose results in increased expression of VCAM1 protein] (PMID 16285992)

Effects on cell and tissue processes:
- 5,21 - 12,17-dimetheneo-18H-dibenzo(i,o)pyrrolo(3,4-1)(1,8)diazacyclohexandecine-18,10(19H)dione,8((dimethylamino)methyl)-6,7,8,9,10,11-hexahydro,monomethanesulfonate inhibits the reaction [Glucose results in increased activation of protein kinase C activity], in Human Umbilical Vein Endothelial Cells, Cells, Cultured (PMID 16285992)
- 5,21 - 12,17-dimetheneo-18H-dibenzo(i,o)pyrrolo(3,4-1)(1,8)diazacyclohexandecine-18,10(19H)dione,8((dimethylamino)methyl)-6,7,8,9,10,11-hexahydro,monomethanesulfonate inhibits the reaction [Glucose results in increased DNA modification], in Human Umbilical Vein Endothelial Cells, Cells, Cultured (PMID 16285992)
- [5,21 - 12,17-dimetheneo-18H-dibenzo(i,o)pyrrolo(3,4-1)(1,8)diazacyclohexandecine-18,10(19H)dione,8((dimethylamino)methyl)-6,7,8,9,10,11-hexahydro,monomethanesulfonate inhibits the reaction [Glucose results in increased DNA modification]] which results in increased abundance of 8-Hydroxy-2'-Deoxyguanosine, in Human Umbilical Vein Endothelial Cells, Cells, Cultured (PMID 16285992)
